Possible Homo sapiens genes, matched automatically to the figure's text: TRADD, FADD, CASP9, CASP8, CASP3, APP

Caption: The possible mechanism of action underlying the protective effects of maltol against APAP-induced hepatic injury through inhibition of oxidative stress-mediated activation of the NF-κB pathway and apoptosis and regulation of the PI3K/Akt pathway. Tumor necrosis factor receptor-associated death domain protein (TRADD): Fas-Associated protein with Death Domain (FADD); inhibitor kappa B kinase α (IKKα); inhibitor kappa B kinase β (IKKβ); Caspase 3; Caspase 8; Caspase 9; B-cell-lymphoma-2 (Bcl-2); B-cell-lymphoma-XL (Bcl-XL); B-associated X (Bax); Protein kinase B (Akt); Phosphatidylinositol 3-kinase (PI3K).
Paper: Maltol Improves APAP-Induced Hepatotoxicity by Inhibiting Oxidative Stress and Inflammation Response via NF-κB and PI3K/Akt Signal Pathways. Zi Wang, et al. Antioxidants (Basel). 2019 Sep;8(9):395. PMC6769439, F8
Pathway figure: Possible mechanism of action underlying the protective effects of maltol against APAP-induced hepatic injury through inhibition of oxidative stress-mediated activation of the NFKB pathway and apoptosis and regulation of the PI3K/Akt pathway
